A biosynthetic gene cluster
Organism: Lysobacter enzymogenes (NCBI taxon 69)
Biosynthetic class: NRPS, Type I
Locus: MF495862.1
Annotation: completeness unknown, quality questionable.

Genes, in cluster order
- ATD51275.1 (215 aa, - strand): two-component system response regulator. predicted role: regulatory
- ATD51276.1 (275 aa, + strand): PEP phosphonomutase. predicted role: biosynthetic, additional; domains PEP_mutase
- ATD51277.1 (132 aa, - strand): alpha/beta hydrolase
- ATD51278.1 (3341 aa, + strand): nonribosomal peptide synthase. predicted role: biosynthetic; domain order AMP-binding - PCP - Condensation_LCL - AMP-binding - PCP - Condensation_LCL - AMP-binding - PCP - TD
- ATD51279.1 (1721 aa, + strand): nonribosomal peptide synthase. predicted role: biosynthetic; domain order AMP-binding - PCP - Condensation_LCL - AMP-binding - PCP
- ATD51280.1 (1555 aa, + strand): nonribosomal peptide synthase. predicted role: biosynthetic; domain order Condensation_LCL - AMP-binding - PCP - TD
- ATD51281.1 (315 aa, - strand): LysR family transcriptional regulator. predicted role: regulatory
- ATD51282.1 (205 aa, + strand): amino acid transporter. predicted role: transport
- ATD51283.1 (200 aa, - strand): phosphodiesterase
- ATD51284.1 (125 aa, + strand): MarR family transcriptional regulator. predicted role: regulatory
- ATD51285.1 (226 aa, + strand): DoxX family protein

Assembly line
Modules named Unk have no recorded position, so they may be out of order or listed twice.
Module Unk01 on ATD51279.1 (NRPS type1): adenylation selecting proline [Structure-based inference; Sequence-based prediction]
Module Unk02 on ATD51279.1 (NRPS type1): adenylation selecting valine, leucine, isoleucine [Structure-based inference; Sequence-based prediction]
Module Unk03 on ATD51280.1 (NRPS type1): adenylation selecting proline [Structure-based inference; Sequence-based prediction]

References: PMID 28898095

This cluster makes Le-pyrrolopyrazines (MIBiG BGC0001650).

Compounds
- Le-pyrrolopyrazines